Hh-Gli pathway and the Gli code in tissue patterning and stem-cell lineages
The Gli code. Ariel Ruiz i Altaba, et al. Trends Cell Biol. ;17(9):438-447. PMC2601665, Figure 1

The Hh-Gli pathway and the Gli code in tissue patterning and stem-cell lineages. (a) Representation of the Gli code acting downstream of Hh-Smo signaling. On inhibition of Ptch1 function by the Hh ligands, the repression of Smo by Ptch1 is ended. Smo then orchestrates changes in the Gli code by stabilizing and activating full-length Gli proteins (GliA) and blocking the action of inhibitors and the production of Gli repressors (GliR), mostly Gli3 in this case. Positive modulators enhance the nuclear localization and the activation of full-length Gli proteins. In the absence of Hh ligands, Ptch1 inhibits Smo and negative modulators sequester full-length Gli proteins in the cytoplasm and target them for cleavage to produce C-terminal truncations (which act as constitutive nuclear repressors) or for complete degradation by the proteasome. Examples of positive and negative modulators are given here and in the text. Note that reception of the Hh signal and the orchestration of the Gli code are proposed to occur in the primary cilium [,]. (b) Model of a Hh gradient in a developmental field (top) that grows and becomes patterned through the action of inverse gradients of Gli activators (green) and repressors (red). Different combinations of the Gli code are proposed to activate overlapping sets of targets that result in distinct fates and proliferation/survival rates and thus sizes of tissues and organs. (c) Model of a stem-cell lineage with the activation of stem cells from quiescent cells in the niche by an upsurge of Hh signals. This leads to self-renewal and the production of derived precursors and differentiated cells. The temporal gradient of Hh is interpreted by varying levels of activators and repressors of Gli proteins, leading to a changing Gli code.

Possible Homo sapiens genes, matched automatically to the figure's text: SUFU, GSK3B, REN, NUMB, ITCH, SMO, PTCH1
